A human disease entry

Genes:
EXOC3L2 (exocyst complex component 3 like 2)

The disease described above: Brain malformation renal syndrome
KEGG disease H02833
Category: Congenital malformation

Brain malformation renal syndrome (BMRS) is a novel syndrome characterized by Dandy-Walker malformation, kidney disease, and bone marrow failure. It has been reported that mutations in EXOC3L2 cause this syndrome. EXOC3L2 encodes a component of the exocyst complex that is involved in tethering and trafficking of post-Golgi vesicles to the plasma membrane. It plays an important role in ciliogenesis, cell polarisation, migration, cytokinesis, tumor invasion and cell growth.

Classification:
Human diseases in ICD-11 classification > 20 Developmental anomalies > Multiple developmental anomalies or syndromes > LD20  Syndromes with central nervous system anomalies as a major feature

Comment:
Dandy-Walker malformation is defined by hypoplasia and upward rotation of the cerebellar vermis and cystic dilation of the fourth ventricle.

Cross-references:
ICD-11: LD20.0Y
OMIM: 620943

References:
Shalata A et al. Biallelic mutations in EXOC3L2 cause a novel syndrome that affects the brain, kidney and blood. J Med Genet 56:340-346 (2019) doi:10.1136/jmedgenet-2018-105421
Shaheen R et al. Characterizing the morbid genome of ciliopathies. Genome Biol 17:242 (2016) doi:10.1186/s13059-016-1099-5
